A KEGG ortholog group

Pathways:
- Virion - Flavivirus and Alphavirus (map03264)

Functional classification:
- KEGG Orthology (KO) > Brite Hierarchies > Viral protein families > Viral proteins
- Viral proteins > +ssRNA viruses > Flavivirus

The ortholog described above: Flavivirus capsid protein C
KEGG ortholog K26000
Symbol: C

References:
- Mason PW et al. Sequence of the dengue-1 virus genome in the region encoding the three structural proteins and the major nonstructural protein NS1. Virology 161:262-7 (1987) PMID:3672932
- Colpitts TM et al. Dengue virus capsid protein binds core histones and inhibits nucleosome formation in human liver cells. PLoS One 6:e24365 (2011) doi:10.1371/journal.pone.0024365
